Relations of Homo sapiens PLPPR4 in HumanCyc, through Pathway Commons
These relations were computed from reaction records, so a cited paper may support only one of the underlying steps.

PLPPR4 catalyses a step that follows the step catalysed by GPLD1; NAPEPLD [PMID 16527816]; PLD1 [PMID 20359546]; PLD2; PLD3; PLD4; PLD6.
PLPPR4 catalyses a step that precedes the step catalysed by CEPT1 [PMID 10191259]; DAGLA [PMID 14610053]; DAGLB [PMID 14610053]; LIPE [PMID 8812477]; SELENOI [PMID 17132865].